EC 3.5.4.6: AMP deaminase (BRENDA) (part 3 of 3)
Reaction: AMP + H2O = IMP + NH3

Protein in Oncorhynchus mykiss: rainbow trout [Raffin 1984, Lushchak 1994, Kaletha 1991]
Substrates and products in Oncorhynchus mykiss: AMP + H2O -> IMP + NH3 [Raffin 1984, Lushchak 1994, Kaletha 1991]
Metals and ions in Oncorhynchus mykiss: KCl (100-150 mM activates) [Lushchak 1994]; NaCl (100-150 mM activates) [Lushchak 1994]
Activators (+) in Oncorhynchus mykiss: ADP (activates) [Lushchak 1994, Kaletha 1991]; ATP (activates) [Lushchak 1994, Kaletha 1991]
Inhibitors (-) in Oncorhynchus mykiss: ADP [Raffin 1984]; 5'-IMP [Lushchak 1994]; GTP [Lushchak 1994]; KCl (abover 150 mM) [Lushchak 1994]; MgSO4 [Lushchak 1994]; phosphate [Kaletha 1991]
KM in Oncorhynchus mykiss: 1.6-1.8 mM for AMP [Lushchak 1994]
Specific activity in Oncorhynchus mykiss: 0.18-1.25 µmol/min/mg [Kaletha 1991]
Source tissue in Oncorhynchus mykiss: gill [Raffin 1984]; heart [Kaletha 1991]; muscle (skeletal muscle) [Kaletha 1991]
pH optimum in Oncorhynchus mykiss: 7 [Lushchak 1994]

Protein in Sus scrofa: studied in [Stelmach 1981, Verwoerd 1984, Hohl 1999]; AMPD1 (B5SYT7) [Wang 2008]
Substrates and products in Sus scrofa: AMP + H2O -> IMP + NH3 [Stelmach 1981, Verwoerd 1984, Hohl 1999]
Activators (+) in Sus scrofa: ATP (activates) [Hohl 1999]
Inhibitors (-) in Sus scrofa: phosphate [Hohl 1999]
KM in Sus scrofa: 2 mM for AMP [Hohl 1999]
Source tissue in Sus scrofa: thyroid gland [Stelmach 1981]; heart [Verwoerd 1984, Hohl 1999]; skeletal muscle (AMPD1 is expressed specifically in skeletal muscle) [Wang 2008]
Variants in Sus scrofa: a single nucleotide polymorphism (T426C) in exon 12 of the AMPD1 gene is significantly associated with loin muscle area trait, loin muscle height, and average backfat thickness [Wang 2008]
pH optimum in Sus scrofa: 7 [Hohl 1999]
Names used in Sus scrofa: 5'-adenosine monophosphate deaminase [Wang 2008]; AMP deaminase1 [Wang 2008]; AMPD1 [Wang 2008]

Protein in Scorpaena porcus: sea scorpion [Lushchak 1998]
Substrates and products in Scorpaena porcus: AMP + H2O -> IMP + NH3 [Lushchak 1998]
Activators (+) in Scorpaena porcus: F- (slightly activates at concentrations up to 2 mM) [Lushchak 1998]; K+ (activates, 100-250 mM) [Lushchak 1998]; Na+ (activates, 100 mM) [Lushchak 1998]; phosphate (slightly activates at concentrations up to 2 mM) [Lushchak 1998]
Inhibitors (-) in Scorpaena porcus: 5'-IMP [Lushchak 1998]; F- (above 2 mM) [Lushchak 1998]; GTP [Lushchak 1998]; phosphate (above 2 mM) [Lushchak 1998]
Specific activity in Scorpaena porcus: 1000 µmol/min/mg [Lushchak 1998]
Source tissue in Scorpaena porcus: muscle (white muscle) [Lushchak 1998]
pH optimum in Scorpaena porcus: 6.5 [Lushchak 1998]
Storage in Scorpaena porcus: 4°C, several days, small loss of activity [Lushchak 1998]

Protein in Mus musculus: studied in [Li 2007, Lee 2011]
Natural substrates and products in Mus musculus: AMP + H2O -> IMP + NH3 [Lee 2011]
Substrates and products in Mus musculus: AMP + H2O -> IMP + NH3 [Li 2007]
Function in Mus musculus: malfunction (AMP deaminase 3 is mutated in one of the mutant clones resistant to anthrax lethal toxin-induced death, AMPD3 deficiency does not affect anthrax lethal toxin entering cells and the cleavage of mitogen-activated protein kinase kinase by lethal factor inside cells, but does impair a downstream event that is linked to cell death. Restoration of anthrax lethal toxin sensitivity with ectopic reconstitution of AMPD3 expression) [Lee 2011]; physiological function (requirement of AMPD3 in anthrax lethal toxin-induced cell death of RAW 264.7 cells) [Lee 2011]
Source tissue in Mus musculus: lung [Li 2007]; RAW-264.7 cell (a macrophage-like cell line sensitive to anthrax lethal toxin, i.e. LeTx, induced death) [Lee 2011]
Variants in Mus musculus: AMP deaminase 3 is mutated in one of the mutant clones resistant to anthrax lethal toxin-induced death, restoration of anthrax lethal toxin sensitivity with ectopic reconstitution of AMPD3 expression [Lee 2011]
Application in Mus musculus: medicine (AMPD3 is a potential candidate for a pharmacological therapeutic strategy for remote reperfusion lung injury) [Li 2007]
Names used in Mus musculus: adenosine monophosphate deaminase 3 [Li 2007]; AmpD [Li 2007]; AMPD3 (isozyme) [Li 2007]; AMP deaminase 3 [Lee 2011]; AMPD3 [Lee 2011]

Protein in Pisum sativum: pea [Turner 1961]
Substrates and products in Pisum sativum: AMP + H2O -> IMP + NH3 [Turner 1961]
Inhibitors (-) in Pisum sativum: EDTA [Turner 1961]; Hg2+ [Turner 1961]; iodoacetate [Turner 1961]; p-hydroxymercuribenzoate [Turner 1961]
KM in Pisum sativum: 13 mM for AMP [Turner 1961]
Source tissue in Pisum sativum: seed [Turner 1961]
pH optimum in Pisum sativum: 5.6-6.8 (Tris-acetic acid buffer) [Turner 1961]; 6-6.2 (succinate buffer) [Turner 1961]
Stability in Pisum sativum: ATP, ADP, GTP and alkali metal ions protect against heat inactivation [Turner 1961]

Protein in Scyliorhinus canicula: studied in [Raffin 1983b, Raffin 1993]
Substrates and products in Scyliorhinus canicula: AMP + H2O -> IMP + NH3 [Raffin 1983b]; AMP + H2O => IMP + NH3 [Raffin 1993]
Activators (+) in Scyliorhinus canicula: ADP (activates) [Raffin 1993]; ATP (activates) [Raffin 1993]
Inhibitors (-) in Scyliorhinus canicula: phosphate [Raffin 1993]
Specific activity in Scyliorhinus canicula: 711 µmol/min/mg [Raffin 1993]
Source tissue in Scyliorhinus canicula: muscle [Raffin 1993]
pH optimum in Scyliorhinus canicula: 6.5-8 [Raffin 1993]

Protein in Saccharomyces cerevisiae: yeast [Yoshino 1979, Murakami 1979, Sollitti 1993]
Substrates and products in Saccharomyces cerevisiae: 5-deoxyadenylic acid + H2O -> dIMP + NH3 (at 7% or less the rate of AMP) [Yoshino 1979]; AMP + H2O -> IMP + NH3 [Yoshino 1979, Murakami 1979, Sollitti 1993]
Activators (+) in Saccharomyces cerevisiae: ATP (activates) [Sollitti 1993]
Inhibitors (-) in Saccharomyces cerevisiae: coformycin [Sollitti 1993]
Specific activity in Saccharomyces cerevisiae: 343.3 µmol/min/mg [Yoshino 1979]
Subunits in Saccharomyces cerevisiae: tetramer (4 * 83000, SDS-PAGE) [Murakami 1979]
Molecular weight in Saccharomyces cerevisiae: 83000 Da (4 * 83000, SDS-PAGE) [Murakami 1979]

Protein in Raja clavata: skate [Raffin 1993]
Substrates and products in Raja clavata: AMP + H2O => IMP + NH3 [Raffin 1993]
Inhibitors (-) in Raja clavata: GTP [Raffin 1993]; phosphate [Raffin 1993]
Specific activity in Raja clavata: 2743 µmol/min/mg [Raffin 1993]
Source tissue in Raja clavata: muscle [Raffin 1993]
Molecular weight in Raja clavata: 330000 Da (gel filtration) [Raffin 1993]
pH optimum in Raja clavata: 6.3 [Raffin 1993]

Protein in Aspergillus sp.: studied in [Alessandrini 2008]
Substrates and products in Aspergillus sp.: 2',3'-isopropylidene adenosine + H2O -> 2',3'-O-(1-methylethylidene)inosine + NH3 (low activity) [Alessandrini 2008]; adenosine + H2O -> inosine + NH3 (the activity of AMPDA with adenosine is not influenced by variation of pH values between 4 and 7, the highest activity is at pH 8) [Alessandrini 2008]; AMP + H2O <=> IMP + NH3 [Alessandrini 2008]
pH optimum in Aspergillus sp.: 8 (using adenosine as substrate) [Alessandrini 2008]
Names used in Aspergillus sp.: 5'-adenylic acid deaminase [Alessandrini 2008]; adenylate deaminase [Alessandrini 2008]; AMPDA [Alessandrini 2008]

Protein in Canis lupus familiaris: studied in [Mendicino 1958]; Mongrel dog [Paolocci 2006]
Substrates and products in Canis lupus familiaris: AMP + H2O -> IMP + NH3 [Mendicino 1958]
Inhibitors (-) in Canis lupus familiaris: (S)-2-(4-bromo-biphenyl-4-sulfonyl)amino-3-methyl butyric acid (i.e. PD166793) [Paolocci 2006]
Specific activity in Canis lupus familiaris: 1.12 µmol/min/mg [Mendicino 1958]
Source tissue in Canis lupus familiaris: brain [Mendicino 1958]; heart (potential major role for increased AMP deaminase activity in diastolic dysfunction) [Paolocci 2006]

Protein in Catharanthus roseus: studied in [Yabuki 1992]
Substrates and products in Catharanthus roseus: AMP + H2O -> IMP + NH3 [Yabuki 1992]
Inhibitors (-) in Catharanthus roseus: dATP [Yabuki 1992]; GTP [Yabuki 1992]; UTP [Yabuki 1992]
KM in Catharanthus roseus: 0.6 mM for AMP [Yabuki 1992]
Source tissue in Catharanthus roseus: cell suspension culture [Yabuki 1992]

Protein in Spinacia oleracea: studied in [Yoshino 1980]
Substrates and products in Spinacia oleracea: AMP + H2O -> IMP + NH3 [Yoshino 1980]
Source tissue in Spinacia oleracea: leaf [Yoshino 1980]
KM (mM) in Spinacia oleracea: additional information [Yoshino 1980]
Organism in Spinacia oleracea: spinach [Yoshino 1980]
pH Optimum in Spinacia oleracea: additional information [Yoshino 1980]

Protein in Sciaena umbra: corb [Lushchak 1998]
Substrates and products in Sciaena umbra: AMP + H2O -> IMP + NH3 [Lushchak 1998]
Activators (+) in Sciaena umbra: K+ (activates, 100-250 mM) [Lushchak 1998]; Na+ (activates, 100 mM) [Lushchak 1998]
Specific activity in Sciaena umbra: 1000 µmol/min/mg [Lushchak 1998]
Source tissue in Sciaena umbra: muscle [Lushchak 1998]

Protein in Faxonius limosus: studied in [Stankiewicz 1982]
Substrates and products in Faxonius limosus: AMP + H2O -> IMP + NH3 [Stankiewicz 1982]
Inhibitors (-) in Faxonius limosus: EDTA [Stankiewicz 1982]
Source tissue in Faxonius limosus: muscle (tail muscle) [Stankiewicz 1982]
pH range in Faxonius limosus: 5.5-7.5 [Stankiewicz 1982]

Protein in Ovis aries: studied in [Ito 1988]
Substrates and products in Ovis aries: adenosine 5'-monosulfate + H2O -> inosine 5'-monosulfate + NH3 [Ito 1988]; adenosine phosphoramidate + H2O -> ? [Ito 1988]; AMP + H2O -> IMP + NH3 [Ito 1988]
Source tissue in Ovis aries: brain [Ito 1988]

Protein in Schizosaccharomyces pombe: studied in [Sollitti 1993]
Substrates and products in Schizosaccharomyces pombe: AMP + H2O -> IMP + NH3 [Sollitti 1993]
Activators (+) in Schizosaccharomyces pombe: ATP (activates) [Sollitti 1993]
Inhibitors (-) in Schizosaccharomyces pombe: coformycin [Sollitti 1993]
Specific activity in Schizosaccharomyces pombe: 67 µmol/min/mg [Sollitti 1993]

Protein in Ictidomys tridecemlineatus: Ampd2 (A0A287DGA3) [Lanaspa 2015]
Substrates and products in Ictidomys tridecemlineatus: AMP + H2O => IMP + NH3 [Lanaspa 2015]
Source tissue in Ictidomys tridecemlineatus: liver (the hibernating 13-lined ground squirrel actively increases its fat stores in the liver during the summer, and this is associated with relatively high AMPD2 activity. During hibernation fat synthesis is turned off. Meanwhile AMPD2 activity remains the same or falls slightly. During torpor activity of AMPD2 declines) [Lanaspa 2015]
Names used in Ictidomys tridecemlineatus: AMPD2 [Lanaspa 2015]

Protein in Yarrowia lipolytica: studied in [Zhang 2019]
Function in Yarrowia lipolytica: metabolism (multicopy integrants of crt genes and co-expression of AMP deaminase improve lycopene production in Yarrowia lipolytica) [Zhang 2019]
Application in Yarrowia lipolytica: biotechnology (multicopy integrants of crt genes and co-expression of AMP deaminase improve lycopene production in Yarrowia lipolytica. It is possible to make use of the obtained strains to meet the industrial demand of lycopene production on the basis of further genetic and process optimization) [Zhang 2019]

Substrates and products in Chelon labrosus: AMP + H2O -> IMP + NH3 [Raffin 1983a]
pH Optimum in Chelon labrosus: additional information [Raffin 1983a]

Protein in Saccharomyces cerevisiae JM1901 / Schizosaccharomyces pombe 972: studied in [Sollitti 1993]
Substrates and products in Saccharomyces cerevisiae JM1901 / Schizosaccharomyces pombe 972: AMP + H2O -> IMP + NH3 [Sollitti 1993]

Protein in Aspergillus oryzae 3811: studied in [Li 2016]
Natural substrates and products in Aspergillus oryzae 3811: AMP + H2O -> IMP + NH3 [Li 2016]

Protein in Aspergillus oryzae GX-AD08: studied in [Li 2017]
Natural substrates and products in Aspergillus oryzae GX-AD08: AMP + H2O => IMP + NH3 [Li 2017]

Protein in Solanum lycopersicum: cv. Micro Tom. Generation of transgenic Solanum lycopersicum lines over expressing AMP deaminase under the control of a fruit-specific promoter, which show substantially enhanced levels of AMP deaminase expression in comparison to the wild-type control [Chew 2017]
Function in Solanum lycopersicum: metabolism (transgenic Solanum lycopersicum lines over expressing AMP deaminase under the control of a fruit-specific promoter show substantially enhanced levels of AMP deaminase expression in comparison to the wild-type control. Elevated AMP deaminase levels results in the reduced accumulation of glutamate and increased levels of the umami nucleotide GMP) [Chew 2017]

Organism in unnamed organism: Chelon labrosus [Raffin 1983a]

Protein in Aspergillus oryzae DEA262: studied in [Okado 2015]

References:
[Mendicino 1958] Mendicino, J.; Muntz, J.A. The activating effect of adenosine triphosphate on brain adenylic deaminase (1958), J. Biol. Chem., 223, 178-183.
[Turner 1961] Turner, D.H.; Turner, J.F. Adenylic deaminase of pea seeds (1961), Biochem. J., 79, 143-147.
[Yoshino 1979] Yoshino, M.; Murakami, K.; Tsushima, K. AMP deaminase from bakers yeast. Purification and some regulatory properties (1979), Biochim. Biophys. Acta, 570, 157-166.
[Murakami 1979] Murakami, K. AMPdeaminase from bakers yeast. Kinetic and molecular properties (1979), J. Biochem., 86, 1331-1336.
[Yoshino 1980] Yoshino, M.; Murakami, K. AMP deaminase from spinach leaf. Purification and some regulatory properties (1980), Z. Pflanzenphysiol., 99, 331-338.
[Stelmach 1981] Stelmach, H.; Jarosewicz, L. Pig thyroid AMP deaminase purification and some properties (1981), Biochem. Biophys. Res. Commun., 101, 144-152.
[Stankiewicz 1982] Stankiewicz, A. Comparative studies on AMP-deaminase-VII. Purification and some properties of the enzyme from crayfish Orconectes limosus tail muscle (1982), Comp. Biochem. Physiol. B, 72, 127-132.
[Raffin 1983a] Raffin, J.P. AMP deaminase from the gill of the mullet Chelon labrosus R.: purification and effects of pH, phosphate and monovalent cations (1983), Comp. Biochem. Physiol. B, 75, 465-469.
[Raffin 1983b] Raffin, J.P. AMP deaminase from dogfish erythrocytes: purification and some properties (1983), Comp. Biochem. Physiol. B, 75, 461-464.
[Verwoerd 1984] Verwoerd, T.; Harmsen, E.; Achterberg, P.; de Jong, J.W. Purification and characterization of pig heart AMP-deaminase (1984), Adv. Exp. Med. Biol., 165B, 501-504.
[Raffin 1984] Raffin, J.P. Purification and properties of trout gill AMP deaminase (1984), J. Comp. Physiol. B, 154, 55-63.
[Ito 1988] Ito, K.; Yamamoto, H.; Mizugaki, M. Purification and general properties of AMP deaminase from sheep brain (1988), J. Biochem., 103, 259-262.
[Sollitti 1993] Sollitti, P.; Merkler, D.J.; Estupinan, B.; Schramm, V.L. Yeast AMP deaminase. Catalytic activity in Schizosaccharomyces pombe and chromosomal location in Saccharomyces cerevisiae (1993), J. Biol. Chem., 268, 4549-4555.
[Lushchak 1994] Lushchak, V.I.; Storey, K.B. Effect of exercise on the properties of AMP-deaminase from trout white muscle (1994), Int. J. Biochem., 26, 1305-1312.
[Kaletha 1991] Kaletha, K.; Thebaul, M.; Raffin, J.P. Comparative studies on heart and skeletal muscle AMP-deaminase from rainbow trout (Salmo gairdneri) (1991), Comp. Biochem. Physiol. B, 99, 751-754.
[Raffin 1993] Raffin, J.P.; Izem, L.; Thebault, M.T. Amplification of myoadenylate deaminase during evolution-II. Purification and properties of the enzyme from two elasmobranch fish, Scyliorhinus canicula and Raja clavata (1993), Comp. Biochem. Physiol. B, 106, 999-1007.
[Lushchak 1998] Lushchak, V.I.; Smirnova, Y.D.; Storey, K.B. AMP-deaminase from sea scorpion white muscle: properties and redistribution under hypoxia (1998), Comp. Biochem. Physiol. B, 119, 611-618.
[Hohl 1999] Hohl, A.M.; Hohl, C.M. Isolation and regulation of piglet cardiac AMP deaminase (1999), Mol. Cell. Biochem., 201, 151-158.
[Yabuki 1992] Yabuki, N.; Ashihara, H. AMP deaminase and the control of adenylate catabolism in suspension-cultured Catharanthus roseus cells (1992), Phytochemistry, 31, 1905-1909.
[Paolocci 2006] Paolocci, N.; Tavazzi, B.; Biondi, R.; Gluzband, Y.A.; Amorini, A.M.; Tocchetti, C.G.; Hejazi, M.; Caturegli, P.M.; Kajstura, J.; Lazzarino, G.; Kass, D.A. Metalloproteinase inhibitor counters high-energy phosphate depletion and AMP deaminase activity enhancing ventricular diastolic compliance in subacute heart failure (2006), J. Pharmacol. Exp. Ther., 317, 506-513.
[Li 2007] Li, P.; Ogino, K.; Hoshikawa, Y.; Morisaki, H.; Cheng, J.; Toyama, K.; Morisaki, T.; Hashimoto, K.; Ninomiya, H.; Tomikura-Shimoyama, Y.; Igawa, O.; Shigemasa, C.; Hisatome, I. Remote reperfusion lung injury is associated with AMP deaminase 3 activation and attenuated by inosine monophosphate (2007), Circ. J., 71, 591-596.
[Wang 2008] Wang, L.; Mo, X.; Xu, Y.; Zuo, B.; Lei, M.; Li, F.; Jiang, S.; Deng, C.; Xiong, Y. Molecular characterization and expression patterns of AMP deaminase1 (AMPD1) in porcine skeletal muscle (2008), Comp. Biochem. Physiol. B, 151, 159-166.
[Alessandrini 2008] Alessandrini, L.; Ciuffreda, P.; Pavlovic, R.; Santaniello, E. Activity of adenosine deaminase and adenylate deaminase on adenosine and 2’, 3’-isopropylidene adenosine: role of the protecting group at different pH values (2008), Nucleosides Nucleotides Nucleic Acids, 27, 31-36.
[Lee 2011] Lee, S.; Wang, Y.; Kim, S.O.; Han, J. AMPD3 is involved in anthrax LeTx-induced macrophage cell death (2011), Protein Cell, 2, 564-572.
[Li 2016] Li, S.; Qian, Y.; Liang, Y.; Chen, X.; Zhao, M.; Guo, Y.; Pang, Z. Overproduction, purification and characterization of adenylate deaminase from Aspergillus oryzae (2016), Appl. Biochem. Biotechnol., 180, 1635-1643 .
[Li 2017] Li, S.; Chen, L.; Hu, Y.; Fang, G.; Zhao, M.; Guo, Y.; Pang, Z. Enzymatic production of 5-inosinic acid by AMP deaminase from a newly isolated Aspergillus oryzae (2017), Food Chem., 216, 275-281 .
[Okado 2015] Okado, N.; Sugi, M.; Ueda, M.; Mizuhashi, F.; Lynch, B.S.; Vo, T.D.; Roberts, A.S. Safety evaluation of AMP deaminase from Aspergillus oryzae (2015), Food Chem. Toxicol., 86, 342-350 .
[Zhang 2019] Zhang, X.K.; Nie, M.Y.; Chen, J.; Wei, L.J.; Hua, Q. Multicopy integrants of crt genes and co-expression of AMP deaminase improve lycopene production in Yarrowia lipolytica (2019), J. Biotechnol., 289, 46-54 .
[Chew 2017] Chew, B.; Fisk, I.; Fray, R.; Tucker, G.; Bodi, Z.; Ferguson, A.; Xia, W.; Seymour, G. The effect of adenosine monophosphate deaminase overexpression on the accumulation of umami-related metabolites in tomatoes (2017), Plant Cell Rep., 36, 81-87 .
[Lanaspa 2015] Lanaspa, M.A.; Epperson, L.E.; Li, N.; Cicerchi, C.; Garcia, G.E.; Roncal-Jimenez, C.A.; Trostel, J.; Jain, S.; Mant, C.T.; Rivard, C.J.; Ishimoto, T.; Shimada, M.; Sanchez-Lozada, L.G.; Nakagawa, T.; Jani, A.; Stenvinkel, P.; Martin, S.L.; Johnson, R.J. Opposing activity changes in AMP deaminase and AMP-activated protein kinase in the hibernating ground squirrel (2015), PLoS ONE, 10, e0123509 .